Pentose phosphate pathway, non-oxidative phase in an organism that the file does not name
Subsystem of OptFlux repository model iJK849, a genome-scale metabolic model of an organism that the file does not name. It holds 7 reactions.

1. ribulose-phosphate 3-epimerase (RPE), EC 5.1.3.1
   ru5p ⇌ xu5p  (cytosol)

2. transketolase (TKL)
   xu5p + r5p ⇌ s7p + g3p  (cytosol)

3. transaldolase (TAL)
   s7p + g3p ⇌ e4p + f6p  (cytosol)

4. transketolase (TKL2)
   e4p + xu5p ⇌ f6p + g3p  (cytosol)

5. glucose-6-phosphate isomerase (GPI)
   f6p ⇌ g6p  (cytosol)

6. fructose-bisphosphate aldolase class I (FBA), EC 4.1.2.13
   gp + g3p ⇌ f16p  (cytosol)

7. FBPase (FBP)
   f16p + H2O → f6p + Phosphate  (cytosol)